Chorismate biosynthesis in Buchnera aphidicola subsp. Acyrthosiphon pisum (strain 5A)

Class: Metabolic intermediate biosynthesis

Sub-pathway: chorismate from D-erythrose 4-phosphate and phosphoenolpyruvate
Step 3 of 7: 3-dehydroquinate dehydratase, gene aroQ (BUAP5A_392), UniProt B8D9I2, EC 4.2.1.10
  3-dehydroquinate = 3-dehydroshikimate + H2O [RHEA:21096]
  Evidence for the pathway: by sequence model
Step 4 of 7: Shikimate dehydrogenase (NADP(+)), gene aroE (BUAP5A_486), UniProt B8D9R6, EC 1.1.1.25
  shikimate + NADP(+) = 3-dehydroshikimate + NADPH + H(+) [RHEA:17737]
  Evidence for the pathway: by sequence model
Step 6 of 7: 3-phosphoshikimate 1-carboxyvinyltransferase, gene aroA (BUAP5A_304), UniProt B8D9A1, EC 2.5.1.19
  3-phosphoshikimate + phosphoenolpyruvate => 5-O-(1-carboxyvinyl)-3-phosphoshikimate + phosphate [RHEA:21256]
  Location: Cytoplasm
  Evidence for the pathway: by sequence model
Step 7 of 7: Chorismate synthase, gene aroC (BUAP5A_095), UniProt B8D8P9, EC 4.2.3.5
  5-O-(1-carboxyvinyl)-3-phosphoshikimate = chorismate + phosphate [RHEA:21020]
  Cofactors: FMNH2
  Function: Catalyzes the anti-1,4-elimination of the C-3 phosphate and the C-6 proR hydrogen from 5-enolpyruvylshikimate-3-phosphate (EPSP) to yield chorismate, which is the branch point compound that serves as the starting substrate for the three terminal pathways of aromatic amino acid biosynthesis. This reaction introduces a second double bond into the aromatic ring system.
  Evidence for the pathway: by sequence model
